4 reactions in ModelSEED biochemistry, ordered through shared intermediates.

1. RXN-9908.c (rxn25927): NADH + O2 + H+ + 1-chloro-3-methylbenzene => H2O + NAD + 3-chlorobenzyl alcohol. EC 1.14.13.-
2. 3-chlorobenzyl alcohol dehydrogenase (rxn25928): NAD + 3-chlorobenzyl alcohol <=> NADH + H+ + 3-chlorobenzaldehyde. EC 1.1.1.90; dG'0 6.9 +/- 0.3 kcal/mol (eQuilibrator)
3. Chlorobenzaldehyde dehydrogenase (NAD+) (rxn25930): H2O + NAD + 3-chlorobenzaldehyde => NADH + 2 H+ + 3-chlorobenzoate. EC 1.2.1.28
4. unnamed reaction (rxn40934): O2 + 2 H+ + 1-chloro-3-methylbenzene + 2 Reduced-ferredoxins <=> H2O + 3-chlorobenzyl alcohol + 2 Oxidized-ferredoxins. EC 1.14.15.26

Name of this MetaCyc pathway: 3-chlorotoluene degradation II
Classes: 3 Chlorotoluene Degradation; Chlorotoluene Degradation; Chloroaromatic Compound Degradation; Chlorinated Compound Degradation; Aromatic Compound Degradation; Degradation/Utilization/Assimilation